Ortholog: phosphohistidine phosphatase
KEGG ortholog K08296
Symbol: sixA
EC: 3.1.3.-

[Functional classification]
- KEGG Orthology (KO) > Not Included in Pathway or Brite > Unclassified: metabolism > Enzymes with EC numbers

[Genes in model organisms]
- Escherichia coli K-12 MG1655: sixA
- Mycobacterium tuberculosis H37Rv: Rv1276c
- Pseudomonas aeruginosa PAO1: PA1616
- Synechocystis sp. PCC 6803: sll0400

[Cross-references]
- COG: COG2062
- GO: 0008969

[References]
- Ogino T et al. An Escherichia coli protein that exhibits phosphohistidine phosphatase activity towards the HPt domain of the ArcB sensor involved in the multistep His-Asp phosphorelay. Mol Microbiol 27:573-85 (1998) PMID:9489669
